1-methyl-AMP + 2-oxoglutarate + O2 = formaldehyde + succinate + AMP + CO2
Rhea reaction RHEA:89043

Left side:
- 1-methyl-AMP [N1-methyladenosine 5'-monophosphate(2-)]: CHEBI:746871; formula C11H14N5O7P, charge -2
- 2-oxoglutarate [2-oxoglutarate(2−)]: CHEBI:16810; formula C5H4O5, charge -2; SMILES O=C([O-])CCC(=O)C(=O)[O-]
- O2 [dioxygen]: CHEBI:15379; formula O2, charge 0; SMILES O=O
Right side:
- formaldehyde: CHEBI:16842; formula CH2O, charge 0; SMILES C=O
- succinate [succinate(2−)]: CHEBI:30031; formula C4H4O4, charge -2; SMILES O=C([O-])CCC(=O)[O-]
- AMP [adenosine 5'-monophosphate(2−)]: CHEBI:456215; formula C10H12N5O7P, charge -2; SMILES Nc1ncnc2c1ncn2[C@@H]1O[C@H](COP(=O)([O-])[O-])[C@@H](O)[C@H]1O
- CO2 [carbon dioxide]: CHEBI:16526; formula CO2, charge 0; SMILES O=C=O
Status: approved, chemically balanced.

Enzymes curated in Swiss-Prot (4 proteins, 4 organisms):
- Homo sapiens (Human): ALKBH6, Demethylase ALKBH6 (Q3KRA9; physiological direction left-to-right; experimental; PMID:40885392)
- Danio rerio (Zebrafish) (Brachydanio rerio): alkbh6, Demethylase ALKBH6 (Q6IQE9; physiological direction left-to-right; by similarity)
- Mus musculus (Mouse): Alkbh6, Demethylase ALKBH6 (Q8K2U2; physiological direction left-to-right; by similarity)
- Xenopus laevis (African clawed frog): alkbh6, Demethylase ALKBH6 (Q5PQ59; physiological direction left-to-right; by similarity)

Literature: PMID:40885392
